sRNA antisense regulator of MokB and HokB protein
KEGG ortholog K18870
Symbol: sokB

[Genes in model organisms]
* Escherichia coli K-12 MG1655: sokB
